Organism: Bartonella quintana (strain Toulouse) (Rochalimaea quintana)

Sub-pathway: riboflavin from 2-hydroxy-3-oxobutyl phosphate and 5-amino-6-(D-ribitylamino)uracil
Step 1 of 2: 6,7-dimethyl-8-ribityllumazine synthase, gene ribH (BQ05430), UniProt Q6G005, EC 2.5.1.78
  (2S)-2-hydroxy-3-oxobutyl phosphate + 5-amino-6-(D-ribitylamino)uracil = 6,7-dimethyl-8-(1-D-ribityl)lumazine + phosphate + 2 H2O + H(+) [RHEA:26152]
  Evidence for the pathway: by sequence model

Pathway: riboflavin biosynthesis (cofactor biosynthesis) in Bartonella quintana (strain Toulouse) (Rochalimaea quintana).
